Curated chemical-gene interactions, Comparative Toxicogenomics Database
Organism: Mus musculus

The compound results in increased expression of mRNA:
- Cyp1a1 (PMID 2714275)

The compound results in increased expression of protein:
- Cyp1a1 (PMID 2714275)

Interactions in context:
- AHR protein affects the susceptibility to the compound (PMID 2714275)
- AHR protein mutant form affects the reaction [the compound results in increased expression of CYP1A1 mRNA] (PMID 2714275)

Compound: 2-(4'-chlorophenyl)benzothiazole (MeSH C059650)
